Pathway figure: Targeting MDSCs in the treatment of lung cancer
Paper: Immunosuppressive Role of Myeloid-Derived Suppressor Cells and Therapeutic Targeting in Lung Cancer. Jie Ma, et al. J Immunol Res. 2018;2018:6319649. PMC5889862, F1

Caption: Targeting MDSCs in the treatment of lung cancer. Retinoic acid can stimulate the differentiation of myeloid progenitor cells to dendritic cells or macrophages, thereby inhibiting the differentiation of MDSCs. c-KIT can inhibit the signaling pathway which is mediated by SCF, inhibiting the amplification of MDSCs. The inhibition of COX2 expression in MDSCs can decrease the release of arginine-1, Nrf2 contributes to the clearance of ROS in MDSCs, and both COX2 and Nrf2 can inhibit the function of MDSCs. The above measures will inhibit MDSCs' immunosuppressive function on effector T cells and enhance the antitumor immunity. SCF: stem cell factor; VEGF: vascular endothelial growth factor; COX2: cyclooxygenase 2; Arg-1: arginine-1; Nrf2: nuclear factor erythroid 2 p45-related factor 2; ROS: reactive oxygen species; CTL: cytotoxic lymphocyte.
